# uncharacterized protein
KEGG ortholog K07039

[Functional classification]
KEGG Orthology (KO) > Not Included in Pathway or Brite > Poorly characterized > Function unknown

[Genes in model organisms]
Escherichia coli K-12 MG1655: yecA
Bacillus subtilis subsp. subtilis 168: yccF
Pseudomonas aeruginosa PAO1: PA1440

[Cross-references]
COG: COG3318
